Target: MRS2
Organism: Homo sapiens
Identifier: Q9HD23
Protein name: Magnesium transporter MRS2 homolog, mitochondrial

Regulation collected from pathway and interaction resources:
1. HIF1A (Hypoxia-inducible factor 1-alpha) regulates transcription of MRS2 [HTRIdb; PMID 19828020]

Intercellular roles and location: intracellular, transmembrane